pectin degradation I

Source: MetaCyc pathway diagram

Processes:
1. a methyl-esterified homogalacturonan + H2O => MeOH + a homogalacturonan + H+
   catalysed by: PemA
2. H2O + a homogalacturonan => a homogalacturonan + α-D-galacturonosy-(1→4)-α-D-galacturonate
   catalysed by: PehX [outer membrane-bounded periplasmic space]
3. α-D-galacturonosy-(1→4)-α-D-galacturonate => D-galactopyranuronate + 4-deoxy-L-threo-hex-4-enopyranuronate
   catalysed by: Ogl (needs or is activated by Ni2+, Fe2+, Co2+, Mn2+) (inhibited by EDTA)

Identifier: PWY-7246
